Mechanism in the development of a higher 2D:4D ratio
The association and underlying mechanism of the digit ratio (2D:4D) in hypospadias. Yu Ding, et al. Asian J Androl. 2024;26(4). PMC11280205, F5

Potential mechanism in the development of a higher 2D:4D ratio. Signaling pathways of a higher 2D:4D ratio in hypospadias resulted by the limitation of 4D phalanges growth caused by low testosterone levels during pregnancy. 4D: the fourth digit; 2D:4D ratio: the second-to-fourth digit ratio; AR: androgen receptor; Wnt5a: Wnt family member 5a; Wnt5b: Wnt family member 5b; Smad2: Smad family member 2; Smad3: Smad family member 3; AMPK: AMP-activated protein kinase; NRF-1: nuclear respiratory factor 1; MLC: myosin light chain; Notch3: notch receptor 3; Sphk1: sphingosine kinase 1; PGC-1a: peroxisome proliferator-activated receptor-gamma coactivator-1 alpha; TGF-βR: transforming growth factor-β receptor

Possible Homo sapiens genes, matched automatically to the figure's text: AR, NOTCH3, SMAD2, SMAD3, SPHK1
